enabled by RIM20 Scer
GO-CAM causal activity model. Organism: Saccharomyces cerevisiae S288C.
Gene products: RIM20

Other statements:
- RIM20 (active in cytoplasm) [PMID 16407402]
- RIM20 (active in endosome) [PMID 36164978]
- RIM20 (located in peroxisome) [PMID 36164978]